Equation: (6R)-L-erythro-5,6,7,8-tetrahydrobiopterin + L-phenylalanine + O2 = 3-hydroxy-L-phenylalanine + (4aS,6R)-4a-hydroxy-L-erythro-5,6,7,8-tetrahydrobiopterin
Left side:
- (6R)-L-erythro-5,6,7,8-tetrahydrobiopterin [sapropterin]: CHEBI:59560; formula C9H15N5O3, charge 0; SMILES C[C@H](O)[C@H](O)[C@H]1CNc2nc(N)[nH]c(=O)c2N1
- L-phenylalanine [L-phenylalanine zwitterion]: CHEBI:58095; formula C9H11NO2, charge 0; SMILES [NH3+][C@@H](Cc1ccccc1)C(=O)[O-]
- O2 [dioxygen]: CHEBI:15379; formula O2, charge 0; SMILES O=O
Right side:
- 3-hydroxy-L-phenylalanine [L-m-tyrosine zwitterion]: CHEBI:78290; formula C9H11NO3, charge 0; SMILES [NH3+][C@@H](Cc1cccc(O)c1)C(=O)[O-]
- (4aS,6R)-4a-hydroxy-L-erythro-5,6,7,8-tetrahydrobiopterin [4a-hydroxy-L-erythro-5,6,7,8-tetrahydrobiopterin]: CHEBI:15642; formula C9H15N5O4, charge 0; SMILES C[C@H](O)[C@H](O)[C@H]1CNC2=NC(N)=NC(=O)[C@]2(O)N1
Reaction SMILES (left to right): [H][C@]1([C@@H](O)[C@H](C)O)CNC2=C(N1)C(=O)N/C(N)=N\2.[NH3+][C@@H](CC1=CC=CC=C1)C(=O)[O-].O=O>>[NH3+][C@@H](CC1=CC=CC(O)=C1)C(=O)[O-].C[C@H](O)[C@H](O)[C@H]1CNC2=NC(N)=NC(=O)[C@]2(O)N1
Status: approved, chemically balanced.

Enzymes curated in Swiss-Prot (1 proteins, 1 organisms):
- Streptomyces coeruleorubidus: pacX (F5BFC8; curator inference; PMID:21615132)

Literature: PMID:21615132

Enzyme classification: EC 1.14.16.7, phenylalanine 3-monooxygenase
Cross-references: MetaCyc RXN-13555; KEGG R10729
Rhea entry RHEA:41532.
